Type: chemical
Organism: Homo sapiens

Targets:
- [this chemical] down-regulates EGFR by chemical inhibition. Other

Regulator: WZ4002
Identifier: CHEBI:61400